Glycan: (Gal)1 (GlcNAc)4 (Man)3 (Neu5Ac)1 (Asn)1
KEGG glycan G11407

[Properties]
- Mass: 1752.6 (Asn)
- Composition: (Gal)1 (GlcNAc)4 (Man)3 (Neu5Ac)1 (Asn)1

[Cross-references]
- GlyTouCan: G04791QM
- JCGGDB: JCGG-STR003595

[References]
- Dell A et al. Structural analysis of the oligosaccharides derived from glycodelin, a human glycoprotein with potent immunosuppressive and contraceptive activities. J Biol Chem 270:24116-26 (1995) PMID:7592613
